# Lysosome membrane
Organism: Homo sapiens
Source: UniProt location, location

Members (258):
ABCA2, ABCA3, ABCA5, ABCB6, ABCB9, ABCD1, ABCD4, ABHD6, ACP2, ACP3, AP5M1, AP5S1, ARL8A, ARL8B, ATG16L1, ATP10B, ATP13A2, ATP6AP2, ATP6V0D1, ATRAID, ATXN3, BLOC1S1, BLOC1S2, BORCS5, BORCS6, BORCS7, BORCS8, BRI3, CCZ1, CCZ1B, CD164, CD1B, CD1D, CD63, CD68, CDIP1, CLCN3, CLCN4, CLCN7, CLEC10A, CLEC16A, CLN3, CTNS, CUBN, CYB561A3, DEPDC5, DEPTOR, DRAM1, DRAM2, DTX3L
ELAPOR1, ENTPD4, EVA1A, FCMR, FFAR4, FLCN, FNIP1, FNIP2, GAA, GBA1, GIMAP5, GLMP, GPR137, GPR137B, GPR137C, GPR143, GPR155, HGSNAT, HLA-DMA, HLA-DMB, HLA-DOA, HLA-DOB, HLA-DPA1, HLA-DPB1, HLA-DQA1, HLA-DQA2, HLA-DQB1, HLA-DQB2, HLA-DRA, HLA-DRB1, HLA-DRB3, HLA-DRB4, HLA-DRB5, HLA-F, HPS6, HPSE, HSPA8, IFITM1, IFITM2, IFITM3, IRGM, ITFG2, ITM2C, KCNK6, KICS2, KIF5B, KLC2, KPTN, KXD1, LAMP1
LAMP2, LAMP3, LAMTOR1, LAMTOR2, LAPTM4B, LAPTM5, LITAF, LMBRD1, LRBA, LRRC8A, LRRC8E, M6PR, MAPKAP1, MARCHF1, MARCHF2, MARCHF8, MARCHF9, MCOLN1, MCOLN2, MCOLN3, MFSD1, MFSD12, MFSD8, MINAR2, MIOS, MITF, MLST8, MMD, MREG, MROH1, MTOR, NEU1, NEU3, NPC1, NPRL2, NPRL3, OSTM1, P2RX4, PGAP6, PIP4P1, PIP4P2, PLA2G4E, PLAAT3, PLEKHM1, PLEKHM2, PRMT1, RAB12, RAB39A, RAB7A, RHEB
RICTOR, RILP, RMC1, RNF13, RNF152, RNF167, RNF183, RPTOR, RRAGA, RRAGB, RRAGC, RRAGD, SAR1A, SAR1B, SCARB2, SEC13, SEH1L, SIDT2, SLC11A1, SLC12A9, SLC15A3, SLC15A4, SLC17A5, SLC17A9, SLC26A11, SLC29A3, SLC2A6, SLC30A2, SLC30A3, SLC30A4, SLC31A2, SLC35F6, SLC36A1, SLC36A4, SLC37A3, SLC38A7, SLC38A9, SLC39A14, SLC39A8, SLC3A2, SLC46A3, SLC48A1, SLC49A4, SLC66A1, SLC7A14, SLC7A5, SNAPIN, SNX14, SORT1, SPAAR
SPAG9, SPNS1, SPPL2A, SPPL2B, SVIP, SYT11, SYT7, SZT2, TAB2, TASL, TBC1D7, TECPR1, TFE3, TFEB, TM4SF19, TM4SF5, TM6SF1, TM9SF1, TMBIM1, TMEM106B, TMEM150C, TMEM163, TMEM175, TMEM192, TMEM203, TMEM45B, TMEM59, TMEM63A, TMEM63B, TMEM74, TMEM9, TMEM9B, TPCN1, TPCN2, TRAF3IP3, TRIM23, TSC1, TSC2, TSPAN1, UBXN6, VAMP7, VAMP8, VOPP1, VPS11, VPS13A, VPS13B, VPS13C, VPS16, VPS18, VPS33A
VPS33B, VPS39, VPS41, VTI1B, WDR24, WDR59, WDR81, ZNRF2